Glycolysis in Methylomonas methanica

Class: Carbohydrate degradation

Sub-pathway: D-glyceraldehyde 3-phosphate and glycerone phosphate from D-glucose
Step 3 of 4: Pyrophosphate--fructose 6-phosphate 1-phosphotransferase, gene pfp, UniProt Q3KSV5, EC 2.7.1.90
  beta-D-fructose 6-phosphate + diphosphate = beta-D-fructose 1,6-bisphosphate + phosphate + H(+) [RHEA:13613] PMID:16480155
  Cofactors: Mg(2+)
  Regulation: Non-allosteric.
  Location: Cytoplasm
  Evidence for the pathway: by sequence model
